SBML model, repository BiGCAT-UM/imd-pathway-curation: WP4519
Converted automatically from a diagram. The converter did not recognize some arrows, so a reaction below may stand for an inhibition or another kind of link.

This pathway shows disorders related to the accumulation of organic acids in body fluids, resulting in cerebral organic acidurias. Symptoms often include mental or motor retardation, difficulties while moving and epilepsy. For all but one disorder, current treatment options have been proven ineffective. Disorders resulting from an enzyme defect are highlighted in pink. This pathway was inspired by Chapter 8 of the book of Blau (ISBN 3642403360 (978-3642403361)).
[-:-] Unknown node in line: BiopaxRef [-:-] Unknown node in line: BiopaxRef [-:-] Unknown node in line: BiopaxRef [-:-] Unknown node in line: BiopaxRef [-:-] Unknown node in line: BiopaxRef [-:-] Unknown node in line: BiopaxRef [-:-] Unknown node in line: BiopaxRef [-:-] Unknown node in line: BiopaxRef [-:-] Unknown node in line: BiopaxRef [ARROW:b3af3] Invalid interaction type "ARROW" as an output from reaction. [ARROW:d910e] Invalid interaction type "ARROW" as an output from reaction. [ARROW:e5df7] Invalid interaction type "ARROW" as an output from reaction. [ARROW:e7b38] Invalid interaction type "ARROW" as an output from reaction. [ARROW:f5a27] Invalid interaction type "ARROW" as an output from reaction. [ARROW:badec] Invalid interaction type "ARROW" as an output from reaction. [Label:a683a] Label cannot be part of reaction. Tranforming to Unknown [Label:ae35e] Label cannot be part of reaction. Tranforming to Unknown [Label:d6eb4] Label cannot be part of reaction. Tranforming to Unknown [Label:b25b0] Label cannot be part of reaction. Tranforming to Unknown [Label:c1300] Label cannot be part of reaction. Tranforming to Unknown [BiopaxReference:e43] Publication type is not supported.


Species
- L-2-Hydroxyglutaric acid: symbol species_0; initial 0; HMDB HMDB0000694
- Coenzyme A: symbol species_1; initial 0; CHEBI:15346
- TCA cycle: symbol species_2; initial 0
- NADPH+: symbol species_3; initial 0; HMDB HMDB0000221
- Antiquitin: symbol species_4; initial 0; Ensembl ENSG00000164904
- D-2-hydroxyglutaric aciduria type II
: symbol species_5; initial 0; OMIM:613657
- NAD+: symbol species_6; initial 0; CHEBI:15846
- Saccharopine pathway: symbol species_7; initial 0
- FAD: symbol species_8; initial 0; CHEBI:16238
- L-2-hydrxoglutaric aciduria

: symbol species_9; initial 0; OMIM:236792
- Acetyl coenzyme A: symbol species_10; initial 0; CHEBI:15351
- IDH2: symbol species_11; initial 0; Ensembl ENSG00000182054
- Tryptophan: symbol species_12; initial 0; CHEBI:16828
- L-2-Aminoadipic 
acid: symbol species_13; initial 0; CHEBI:37024
- Glutaryl-CoA 
dehydrogenase: symbol species_14; initial 0; UniProt Q92947 GCDH
- L2HGDH: symbol species_15; initial 0; Ensembl ENSG00000087299
- Aspartate: symbol species_16; initial 0; CHEBI:17053
- Pipecolic acid pathway: symbol species_17; initial 0
- Glutaric aciduria type I
: symbol species_18; initial 0; OMIM:231670 
- glutaryl-coenzyme A: symbol species_19; initial 0; CHEBI:15524
- 2-aminoadipic 
semialdehyde: symbol species_20; initial 0; CHEBI:61515
- 2-Oxoadipic acid: symbol species_21; initial 0; CHEBI:15753
- D-2-Hydroxyglutaric acid: symbol species_22; initial 0; CHEBI:15801
- 3-Hydroxyglutaric acid: symbol species_23; initial 0; CHEBI:39980
- L-malDH: symbol species_24; initial 0; UniProt A0A024R4K3
- Glutaconic acid: symbol species_25; initial 0; CHEBI:24309
- Hydroxyacid-oxoacid 
transhydrogenase: symbol species_26; initial 0; UniProt B4DFI7
- 3-hydroxyglutaryl CoA: symbol species_27; initial 0; PubChem 445127
- Crotonyl CoA: symbol species_28; initial 0; CHEBI:57332. AKA (E)-but-2-enoyl-CoA
- H+: symbol species_29; initial 0; CHEBI:15378
- D-2-hydroxyglutaric aciduria type I

: symbol species_30; initial 0; OMIM:600721
- NADH: symbol species_31; initial 0; CHEBI:16908
- NADPH: symbol species_32; initial 0; CHEBI:16474
- glutarylcarnitine: symbol species_33; initial 0; CHEBI:73040
- FADH2: symbol species_34; initial 0; CHEBI:17877
- D-2-hydroxyglutarate 
dehydrogenase: symbol species_35; initial 0; UniProt Q8N465 D2HGDH
- 2-Ketoglutaric acid: symbol species_36; initial 0; CHEBI:30915. AKA 2-ketoglutarate, 2-oxoglutarate, 2-oxopentanedioic acid, α-ketoglutarate
- Glutaconyl 
coenzyme A: symbol species_37; initial 0; CHEBI:57353. AKA trans-4-carboxybut-2-enoyl-CoA
- Canavan Disease: symbol species_38; initial 0; OMIM:271900
- L-N-Acetylaspartate: symbol species_39; initial 0; CHEBI:21547
- Aminoacylase-2: symbol species_40; initial 0; UniProt A0A1B0GTG3. Aka ACY1
- lysine: symbol species_41; initial 0; CHEBI:25094
- hydroxylysine: symbol species_42; initial 0; CHEBI:60175
- Glutaric acid: symbol species_43; initial 0; CHEBI:17859

Reactions
1. c5fb5 (biochemical reaction): Glutaconyl 
coenzyme A => 3-hydroxyglutaryl CoA
   Reaction not part of Rhea [2022-11-04]
2. b5348 (biochemical reaction): 2-Ketoglutaric acid => D-2-Hydroxyglutaric acid
   catalyst: Hydroxyacid-oxoacid 
transhydrogenase
   rhea 49614
3. idc8a9b493 (biochemical reaction): Tryptophan => 2-Oxoadipic acid
   Reaction not part of Rhea [2022-11-04]
4. c738f (biochemical reaction): L-2-Hydroxyglutaric acid + FAD => 2-Ketoglutaric acid + L-2-hydrxoglutaric aciduria

 + FADH2
   catalyst: L2HGDH
   rhea 21253, PMID 16005139
5. b655e (biochemical reaction): L-2-Aminoadipic 
acid => 2-Oxoadipic acid
   rhea 12602
6. b954e (biochemical reaction): TCA cycle => 2-Ketoglutaric acid
7. dd390 (biochemical reaction): 2-Ketoglutaric acid + NADPH => D-2-Hydroxyglutaric acid + NADPH+ + D-2-hydroxyglutaric aciduria type II

   catalyst: IDH2
   rhea 49614, PMID 20847235
8. e1ecb (biochemical reaction): 2-aminoadipic 
semialdehyde => L-2-Aminoadipic 
acid
   catalyst: Antiquitin
   Reaction not part of Rhea [2022-11-04]
9. a2d03 (biochemical reaction): L-N-Acetylaspartate => Aspartate + Acetyl coenzyme A + Canavan Disease
   catalyst: Aminoacylase-2
   rhea 14167, PMID 3769199, PMID 14239091
10. f4da4 (biochemical reaction): lysine => Saccharopine pathway
11. id85381456 (biochemical reaction): hydroxylysine => 2-aminoadipic 
semialdehyde
   Reaction not part of Rhea [2022-11-04]
12. e10a6 (biochemical reaction): Glutaconyl 
coenzyme A => Glutaconic acid
13. aa84f (biochemical reaction): glutaryl-coenzyme A => glutarylcarnitine
   Reaction not part of Rhea [2022-11-04]
14. e049c (biochemical reaction): Glutaconyl 
coenzyme A => Crotonyl CoA + Glutaric aciduria type I

   catalyst: Glutaryl-CoA 
dehydrogenase
   rhea 23973, PMID 16602100, PMID 7564239
   Rhea ID based on alternative name overal for crotonyl CoA
15. e6d25 (biochemical reaction): 2-Oxoadipic acid => glutaryl-coenzyme A
   rhea 30796
16. a3c3a (biochemical reaction): 3-hydroxyglutaryl CoA => 3-Hydroxyglutaric acid
   Reaction not part of Rhea [2022-11-04]
17. f4d04 (biochemical reaction): Crotonyl CoA => Acetyl coenzyme A
   Reaction not part of Rhea [2022-11-04]
18. id270070ac (biochemical reaction): D-2-Hydroxyglutaric acid => 2-Ketoglutaric acid + D-2-hydroxyglutaric aciduria type I


   catalyst: D-2-hydroxyglutarate 
dehydrogenase
   rhea 38296, PMID 6774165
19. e883c (biochemical reaction): Saccharopine pathway => 2-aminoadipic 
semialdehyde
20. a95bf (biochemical reaction): glutaryl-coenzyme A => Glutaric acid
   rhea 40576
21. ca8ca (biochemical reaction): Aspartate + Acetyl coenzyme A => L-N-Acetylaspartate + Coenzyme A
   rhea 14166, PMID 19524112
22. bcaa6 (biochemical reaction): lysine => Pipecolic acid pathway
23. c09ec (biochemical reaction): glutaryl-coenzyme A => Glutaconyl 
coenzyme A + Glutaric aciduria type I

   catalyst: Glutaryl-CoA 
dehydrogenase
   rhea 47421, PMID 16602100, PMID 7564239
24. f85c1 (biochemical reaction): L-2-Hydroxyglutaric acid + NADH => 2-Ketoglutaric acid + NAD+
   catalyst: L-malDH
   rhea 21253
25. dcd01 (biochemical reaction): Pipecolic acid pathway => 2-aminoadipic 
semialdehyde